Berberine (part 2 of 2)
Rattus norvegicus, Comparative Toxicogenomics Database, MeSH D001599

- Berberine inhibits the reaction [Bortezomib results in increased expression of TNF mRNA] (PMID 35121005)
- Berberine inhibits the reaction [[Cadmium co-treated with Aluminum co-treated with Fluorides] results in increased expression of TNF mRNA] (PMID 29170048)
- Berberine inhibits the reaction [[Cadmium co-treated with Aluminum co-treated with Fluorides] results in increased expression of TNF protein] (PMID 29170048)
- Berberine inhibits the reaction [Cyclophosphamide results in increased expression of TNF protein] (PMID 37955270)
- Berberine inhibits the reaction [Mercuric Chloride results in increased expression of TNF protein] (PMID 25600690)
- 3-methyladenine inhibits the reaction [Berberine inhibits the reaction [Cisplatin results in decreased phosphorylation of ULK1 protein]] (PMID 39645019)
- Berberine inhibits the reaction [Cisplatin results in decreased phosphorylation of ULK1 protein] (PMID 39645019)

Effects on cell and tissue processes:
- Berberine inhibits the reaction [Bleomycin affects 4-hydroxyproline metabolic process], in Lung (PMID 23523906)
- Berberine inhibits the reaction [[Cadmium co-treated with Aluminum co-treated with Fluorides] results in increased apoptotic chromosome condensation], in CA1 Region, Hippocampal, Neurons (PMID 29170048)
- Berberine inhibits the reaction [Chlorpyrifos results in decreased calcium-dependent ATPase activity], in Hippocampus (PMID 35439518)
- Berberine inhibits the reaction [Chlorpyrifos results in decreased cell redox homeostasis], in Hippocampus (PMID 35439518)
- Berberine inhibits the reaction [Glucose results in decreased cellular oxygen homeostasis], in Kidney, Cell Line (PMID 39127087)
- Berberine inhibits the reaction [Thioacetamide results in increased collagen fibril organization], in Liver (PMID 30138605)
- Berberine inhibits the reaction [Isoproterenol results in increased creatine kinase activity], in Blood, Serum (PMID 38981847)
- 3-methyladenine inhibits the reaction [Berberine inhibits the reaction [[Cisplatin affects creatinine metabolic process] which results in increased abundance of Creatinine]], in Serum (PMID 39645019)
- Berberine inhibits the reaction [[Cisplatin affects creatinine metabolic process] which results in increased abundance of Creatinine], in Serum (PMID 39645019)
- Berberine inhibits the reaction [acetamiprid results in decreased cytochrome-c oxidase activity], in Prosencephalon, Mitochondria (PMID 37350525)
- Berberine inhibits the reaction [acetamiprid results in decreased cytochrome-c oxidase activity], in Mesencephalon, Mitochondria (PMID 37350525)
- Berberine inhibits the reaction [acetamiprid results in decreased cytochrome-c oxidase activity], in Rhombencephalon, Mitochondria (PMID 37350525)
- 3-methyladenine inhibits the reaction [Berberine inhibits the reaction [[Cisplatin results in increased detection of oxidative stress] which results in decreased superoxide dismutase activity]], in Kidney (PMID 39645019)
- 3-methyladenine inhibits the reaction [Berberine inhibits the reaction [[Cisplatin results in increased detection of oxidative stress] which results in increased abundance of Malondialdehyde]], in Kidney (PMID 39645019)
- Berberine inhibits the reaction [[acetamiprid results in increased detection of oxidative stress] which results in increased abundance of Malondialdehyde], in Prosencephalon (PMID 37350525)
- Berberine inhibits the reaction [[acetamiprid results in increased detection of oxidative stress] which results in increased abundance of Malondialdehyde], in Mesencephalon (PMID 37350525)
- Berberine inhibits the reaction [[acetamiprid results in increased detection of oxidative stress] which results in increased abundance of Malondialdehyde], in Rhombencephalon (PMID 37350525)
- Berberine inhibits the reaction [[acetamiprid results in increased detection of oxidative stress] which results in increased lipid oxidation], in Prosencephalon (PMID 37350525)
- Berberine inhibits the reaction [[acetamiprid results in increased detection of oxidative stress] which results in increased lipid oxidation], in Mesencephalon (PMID 37350525)
- Berberine inhibits the reaction [[acetamiprid results in increased detection of oxidative stress] which results in increased lipid oxidation], in Rhombencephalon (PMID 37350525)
- Berberine inhibits the reaction [[acetamiprid results in increased detection of oxidative stress] which results in increased protein oxidation], in Prosencephalon (PMID 37350525)
- Berberine inhibits the reaction [[acetamiprid results in increased detection of oxidative stress] which results in increased protein oxidation], in Mesencephalon (PMID 37350525)
- Berberine inhibits the reaction [[acetamiprid results in increased detection of oxidative stress] which results in increased protein oxidation], in Rhombencephalon (PMID 37350525)
- Berberine inhibits the reaction [[Cisplatin results in increased detection of oxidative stress] which results in decreased superoxide dismutase activity], in Kidney (PMID 39645019)
- Berberine inhibits the reaction [[Cisplatin results in increased detection of oxidative stress] which results in increased abundance of Malondialdehyde], in Kidney (PMID 39645019)
- Berberine inhibits the reaction [[Mercuric Chloride results in increased detection of oxidative stress] which results in decreased abundance of Glutathione], in Testis (PMID 33460233)
- Berberine inhibits the reaction [[Mercuric Chloride results in increased detection of oxidative stress] which results in increased abundance of Nitric Oxide], in Testis (PMID 33460233)
- Berberine inhibits the reaction [[Mercuric Chloride results in increased detection of oxidative stress] which results in increased lipid oxidation], in Testis (PMID 33460233)
- Berberine inhibits the reaction [[Glucose co-treated with S 4048] results in increased glucose 6-phosphate metabolic process], in Liver, Hepatocytes, Cells, Cultured (PMID 31974165)
- Berberine inhibits the reaction [[[Glucose co-treated with S 4048] results in increased glucose 6-phosphate metabolic process] which results in increased abundance of Glucose-6-Phosphate], in Liver, Hepatocytes, Cells, Cultured (PMID 31974165)
- [Arsenic Trioxide co-treated with Berberine] results in increased glutathione biosynthetic process, in Liver, Mitochondria (PMID 30385301)
- Berberine affects the reaction [[Streptozocin co-treated with Dietary Carbohydrates co-treated with Dietary Fats] affects glutathione biosynthetic process], in Serum (PMID 20828602)
- Berberine affects the reaction [[Streptozocin co-treated with Dietary Carbohydrates co-treated with Dietary Fats] affects glutathione biosynthetic process], in Liver (PMID 20828602)
- Berberine inhibits the reaction [Mercuric Chloride results in decreased glutathione biosynthetic process], in Liver (PMID 24751971)
- Berberine inhibits the reaction [Mercuric Chloride results in decreased glutathione biosynthetic process], in Kidney (PMID 24751971)
- Berberine inhibits the reaction [Mercuric Chloride results in decreased glutathione biosynthetic process], in Brain (PMID 25600690)
- Berberine inhibits the reaction [[acetamiprid affects glutathione metabolic process] which results in decreased abundance of Glutathione], in Prosencephalon (PMID 37350525)
- Berberine inhibits the reaction [[acetamiprid affects glutathione metabolic process] which results in decreased abundance of Glutathione], in Mesencephalon (PMID 37350525)
- Berberine inhibits the reaction [[acetamiprid affects glutathione metabolic process] which results in decreased abundance of Glutathione], in Rhombencephalon (PMID 37350525)
- Berberine inhibits the reaction [Bortezomib results in increased glutathione metabolic process], in Spinal Cord (PMID 35121005)
- Berberine inhibits the reaction [Bortezomib results in increased glutathione metabolic process], in Sciatic Nerve (PMID 35121005)
- Berberine inhibits the reaction [[Bortezomib results in increased glutathione metabolic process] which results in decreased abundance of Glutathione], in Spinal Cord (PMID 35121005)
- Berberine inhibits the reaction [[Bortezomib results in increased glutathione metabolic process] which results in decreased abundance of Glutathione], in Sciatic Nerve (PMID 35121005)
- Berberine affects the reaction [[Streptozocin co-treated with Dietary Carbohydrates co-treated with Dietary Fats] affects glutathione peroxidase activity], in Liver (PMID 20828602)
- Berberine affects the reaction [[Streptozocin co-treated with Dietary Carbohydrates co-treated with Dietary Fats] affects glutathione peroxidase activity], in Serum (PMID 20828602)
- Berberine inhibits the reaction [Mercuric Chloride results in decreased glutathione peroxidase activity], in Liver (PMID 24751971)
- Berberine inhibits the reaction [Mercuric Chloride results in decreased glutathione peroxidase activity], in Kidney (PMID 24751971)
- Berberine inhibits the reaction [Mercuric Chloride results in decreased glutathione peroxidase activity], in Brain (PMID 25600690)
- Berberine inhibits the reaction [Mercuric Chloride results in decreased glutathione peroxidase activity], in Testis (PMID 33460233)
- Berberine inhibits the reaction [Bleomycin results in increased histamine secretion involved in inflammatory response], in Lung (PMID 23523906)
- Berberine inhibits the reaction [Thioacetamide results in increased L-aspartate:2-oxoglutarate aminotransferase activity], in Serum (PMID 30138605)
- Berberine inhibits the reaction [Mercuric Chloride results in increased lipid catabolic process], in Kidney (PMID 24751971)
- Berberine inhibits the reaction [Mercuric Chloride results in increased lipid catabolic process], in Liver (PMID 24751971)
- Berberine inhibits the reaction [Mercuric Chloride results in increased lipid catabolic process], in Brain (PMID 25600690)
- Berberine inhibits the reaction [Bortezomib results in increased lipid oxidation], in Spinal Cord (PMID 35121005)
- Berberine inhibits the reaction [Bortezomib results in increased lipid oxidation], in Sciatic Nerve (PMID 35121005)
- Berberine inhibits the reaction [[Bortezomib results in increased lipid oxidation] which results in increased abundance of Malondialdehyde], in Spinal Cord (PMID 35121005)
- Berberine inhibits the reaction [[Bortezomib results in increased lipid oxidation] which results in increased abundance of Malondialdehyde], in Sciatic Nerve (PMID 35121005)
- [Arsenic Trioxide co-treated with Berberine] results in decreased lysosomal membrane organization, in Hepatocytes (PMID 30385301)
- Berberine results in decreased lysosomal membrane organization, in Hepatocytes (PMID 30385301)
- Berberine inhibits the reaction [Bleomycin results in increased mast cell migration], in Lung (PMID 23523906)
- Berberine inhibits the reaction [Chlorpyrifos results in increased membrane lipid catabolic process], in Hippocampus (PMID 35439518)
- Berberine inhibits the reaction [[Cadmium co-treated with Aluminum co-treated with Fluorides] results in decreased memory] (PMID 29170048)
- Berberine inhibits the reaction [[Cadmium co-treated with Aluminum co-treated with Fluorides] results in increased monoamine oxidase activity], in Serum (PMID 29170048)
- Berberine inhibits the reaction [[Cadmium co-treated with Aluminum co-treated with Fluorides] results in increased monoamine oxidase activity], in Brain (PMID 29170048)
- Berberine inhibits the reaction [acetamiprid results in decreased NADH dehydrogenase (ubiquinone) activity], in Prosencephalon, Mitochondria (PMID 37350525)
- Berberine inhibits the reaction [acetamiprid results in decreased NADH dehydrogenase (ubiquinone) activity], in Mesencephalon, Mitochondria (PMID 37350525)
- Berberine inhibits the reaction [acetamiprid results in decreased NADH dehydrogenase (ubiquinone) activity], in Rhombencephalon, Mitochondria (PMID 37350525)
- Berberine inhibits the reaction [acetamiprid results in increased necrotic cell death], in Mesencephalon (PMID 37350525)
- Berberine inhibits the reaction [Isoproterenol results in increased negative regulation of ATP biosynthetic process], in Heart (PMID 38981847)
- Berberine inhibits the reaction [Chlorpyrifos results in increased negative regulation of autophagy], in Hippocampus (PMID 35439518)
- Berberine inhibits the reaction [cobaltous chloride results in increased negative regulation of cell population proliferation], in Embryo, Mammalian, Heart, Cell Line (PMID 38981847)
- [Berberine co-treated with Streptozocin] results in increased negative regulation of cholesterol biosynthetic process, in Blood (PMID 15066220)
- Berberine inhibits the reaction [Bortezomib results in increased negative regulation of glutathione peroxidase activity], in Spinal Cord (PMID 35121005)
- Berberine inhibits the reaction [Bortezomib results in increased negative regulation of glutathione peroxidase activity], in Sciatic Nerve (PMID 35121005)
- Berberine inhibits the reaction [Bortezomib results in increased negative regulation of superoxide dismutase activity], in Spinal Cord (PMID 35121005)
- Berberine inhibits the reaction [Bortezomib results in increased negative regulation of superoxide dismutase activity], in Sciatic Nerve (PMID 35121005)
- Berberine inhibits the reaction [Isoproterenol results in increased negative regulation of superoxide dismutase activity], in Heart, Blood, Serum (PMID 38981847)
- [Berberine co-treated with Streptozocin] results in increased negative regulation of triglyceride biosynthetic process, in Blood (PMID 15066220)
- Berberine inhibits the reaction [Mercuric Chloride results in increased nitric oxide biosynthetic process], in Liver (PMID 24751971)
- Berberine inhibits the reaction [Mercuric Chloride results in increased nitric oxide biosynthetic process], in Kidney (PMID 24751971)
- Berberine inhibits the reaction [Mercuric Chloride results in increased nitric oxide biosynthetic process], in Brain (PMID 25600690)
- Berberine inhibits the reaction [cobaltous chloride results in increased positive regulation of apoptotic process], in Embryo, Mammalian, Heart, Cell Line (PMID 38981847)
- Berberine inhibits the reaction [Niacinamide inhibits the reaction [Glucose results in increased positive regulation of autophagy]], in Kidney, Cell Line (PMID 39127087)
- Berberine promotes the reaction [Isoproterenol results in increased positive regulation of autophagy], in Heart (PMID 38981847)
- Berberine inhibits the reaction [Glucose results in increased positive regulation of cell death], in Kidney, Cell Line (PMID 39127087)
- Berberine inhibits the reaction [Niacinamide promotes the reaction [Glucose results in increased positive regulation of cell death]], in Kidney, Cell Line (PMID 39127087)
- Berberine inhibits the reaction [[Cadmium co-treated with Aluminum co-treated with Fluorides] results in increased positive regulation of cellular response to oxidative stress], in Serum (PMID 29170048)
- Berberine inhibits the reaction [[Cadmium co-treated with Aluminum co-treated with Fluorides] results in increased positive regulation of cellular response to oxidative stress], in Brain (PMID 29170048)
- [Berberine co-treated with Streptozocin] results in increased positive regulation of glucose metabolic process, in Blood (PMID 15066220)
- Berberine inhibits the reaction [Bleomycin affects positive regulation of inflammatory response], in Lung (PMID 23523906)
- Berberine inhibits the reaction [Isoproterenol results in increased positive regulation of lipid catabolic process], in Heart, Blood, Serum (PMID 38981847)
- Berberine inhibits the reaction [Glucose results in increased positive regulation of mitochondrial depolarization], in Kidney, Cell Line (PMID 39127087)
- Berberine results in increased positive regulation of mitophagy, in Kidney, Cell Line (PMID 39127087)
- [Berberine results in increased positive regulation of protein ubiquitination] which results in increased positive regulation of mitophagy, in Kidney, Cell Line (PMID 39127087)
- Berberine inhibits the reaction [Cyclophosphamide results in increased positive regulation of necrotic cell death], in Urinary Bladder, Epithelium (PMID 37955270)
- Berberine inhibits the reaction [Chlorpyrifos results in increased positive regulation of neuron apoptotic process], in Hippocampus, Neurons (PMID 35439518)
- Berberine inhibits the reaction [Bleomycin results in increased positive regulation of NF-kappaB transcription factor activity], in Lung (PMID 23523906)
- Berberine inhibits the reaction [Bleomycin results in increased positive regulation of NIK/NF-kappaB signaling], in Lung (PMID 23523906)
- Berberine results in increased positive regulation of protein ubiquitination, in Kidney, Cell Line (PMID 39127087)
- Berberine inhibits the reaction [Chlorpyrifos results in increased positive regulation of reactive oxygen species biosynthetic process], in Hippocampus (PMID 35439518)
- Berberine inhibits the reaction [Glucose results in increased positive regulation of superoxide anion generation], in Kidney, Cell Line (PMID 39127087)
- Berberine inhibits the reaction [Bleomycin affects positive regulation of transforming growth factor beta1 production], in Lung (PMID 23523906)
- Berberine inhibits the reaction [Bleomycin affects positive regulation of tumor necrosis factor production], in Lung (PMID 23523906)
- [Arsenic Trioxide co-treated with Berberine] results in increased reactive oxygen species biosynthetic process, in Liver, Mitochondria (PMID 30385301)
- [Arsenic Trioxide co-treated with Berberine] results in increased reactive oxygen species biosynthetic process, in Hepatocytes (PMID 30385301)
- Berberine inhibits the reaction [[Arsenic Trioxide affects reactive oxygen species biosynthetic process] which results in increased abundance of Reactive Oxygen Species], in Pancreas, Mitochondria (PMID 31332900)
- Berberine results in decreased reactive oxygen species biosynthetic process, in Liver, Mitochondria (PMID 30385301)
- Berberine inhibits the reaction [Bleomycin affects regulation of collagen metabolic process], in Lung (PMID 23523906)
- Berberine inhibits the reaction [Bleomycin results in increased response to oxidative stress], in Lung (PMID 23523906)
- Berberine inhibits the reaction [Bleomycin results in increased response to toxic substance], in Lung (PMID 23523906)
- Berberine inhibits the reaction [acetamiprid results in decreased succinate dehydrogenase (ubiquinone) activity], in Prosencephalon, Mitochondria (PMID 37350525)
- Berberine inhibits the reaction [acetamiprid results in decreased succinate dehydrogenase (ubiquinone) activity], in Mesencephalon, Mitochondria (PMID 37350525)
- Berberine inhibits the reaction [acetamiprid results in decreased succinate dehydrogenase (ubiquinone) activity], in Rhombencephalon, Mitochondria (PMID 37350525)
- 3-methyladenine inhibits the reaction [Berberine inhibits the reaction [Cisplatin results in decreased superoxide dismutase activity]], in Kidney (PMID 39645019)
- Berberine affects the reaction [[Streptozocin co-treated with Dietary Carbohydrates co-treated with Dietary Fats] affects superoxide dismutase activity], in Serum (PMID 20828602)
- Berberine affects the reaction [[Streptozocin co-treated with Dietary Carbohydrates co-treated with Dietary Fats] affects superoxide dismutase activity], in Liver (PMID 20828602)
- Berberine inhibits the reaction [acetamiprid results in decreased superoxide dismutase activity], in Prosencephalon (PMID 37350525)
- Berberine inhibits the reaction [acetamiprid results in decreased superoxide dismutase activity], in Mesencephalon (PMID 37350525)
- Berberine inhibits the reaction [acetamiprid results in decreased superoxide dismutase activity], in Rhombencephalon (PMID 37350525)
- Berberine inhibits the reaction [Cisplatin results in decreased superoxide dismutase activity], in Kidney (PMID 39645019)
- Berberine inhibits the reaction [Mercuric Chloride results in decreased superoxide dismutase activity], in Kidney (PMID 24751971)
- Berberine inhibits the reaction [Mercuric Chloride results in decreased superoxide dismutase activity], in Liver (PMID 24751971)
- Berberine inhibits the reaction [Mercuric Chloride results in decreased superoxide dismutase activity], in Brain (PMID 25600690)
- Berberine inhibits the reaction [Mercuric Chloride results in decreased superoxide dismutase activity], in Testis (PMID 33460233)
- Berberine inhibits the reaction [Thioacetamide results in decreased superoxide dismutase activity], in Liver (PMID 30138605)
- Berberine inhibits the reaction [[Mercuric Chloride affects testosterone biosynthetic process] which results in decreased abundance of Testosterone], in Serum (PMID 33460233)
- Berberine results in increased xenobiotic detoxification by transmembrane export across the plasma membrane, in Fibroblasts, Cell Line (PMID 20410605)
- Berberine results in increased xenobiotic detoxification by transmembrane export across the plasma membrane, in Hepatocytes, Cell Line, Tumor (PMID 20410605)
- [Berberine results in increased xenobiotic detoxification by transmembrane export across the plasma membrane] which results in increased export of Fluorescent Dyes, in Fibroblasts, Cell Line (PMID 20410605)
- [Berberine results in increased xenobiotic detoxification by transmembrane export across the plasma membrane] which results in increased export of Fluorescent Dyes, in Hepatocytes, Cell Line, Tumor (PMID 20410605)
